Type: synthetic organic

Targets:
1. Leukotriene A4 hydrolase [LTA4H] (inhibitor, inhibition; pKi 8.0; human)
2. Neutral endopeptidase [MME] (inhibitor, inhibition; pKi 8.8; human; PMID 11585456)

Ligand: kelatorphan